Source: MiMeDB, the Microbial Metabolites Database

## Reactions (main precursor => main product)
Hydrogen => 2-Demethylmenaquinone 8; enzyme: Probable Ni/Fe-hydrogenase 1 B-type cytochrome subunit; found in 1 microbe, among them Escherichia coli; source PathBank
Hydrogen => di-mu-Sulfido-diiron(1+); enzyme: Membrane-bound hydrogenase subunit alpha; found in 8 microbes, among them Pyrococcus furiosus, Desulfovibrio vulgaris, Cupidesulfovibrio oxamicus, Clostridium pasteurianum; source RHEA

Reaction type: Hydrogenation